Pathway figure: Ligands identified for EpCAM and possible functions related to them
Paper: Epithelial Cell Adhesion Molecule. Monika Trzpis, et al. Am J Pathol. 2007 Aug;171(2):386-395. PMC1934518, F2
Text mining of the figure suggests these Homo sapiens genes: CDH1, CD9, EPCAM

Caption: Schematic representation of ligands identified for EpCAM and possible functions related to them. (1) The extracellular domain of EpCAM interacts with a second EpCAM molecule resulting in homotypic cell-cell adhesion, hence, the name epithelial cell adhesion molecule. (2) EpCAM directly interacts with claudin-7, a protein required for the formation of tight junctions, again implying a role of EpCAM in cellular adherence. (3) EpCAM directly interacts with CD44v4-v7 (carcinoma-associated variants of CD44). The exact consequence of this interaction remains to be elucidated. (4) EpCAM indirectly associates with E-cadherin. The adaptor proteins that facilitate this complex formation have yet to be identified. (5) EpCAM forms a primary complex with CD9 in the tetraspanin web. (6) Direct interactions of α-actinin with the intracellular domain of EpCAM links this molecule to the cytoskeletal organization. (7) EpCAM modulates the expression of NF-κB, c-myc, and E-FABP. The molecular pathway of this modulation has not yet been found. We propose that a proteolytic cleavage in the extracellular domain may initiate a signaling cascade that results in the augmented expression of NF-κB, c-myc, and E-FABP. The interplay of EpCAM with E-cadherin (4) and CD9 (5), as well as the influence of EpCAM on NF-κB, c-myc, and E-FABP (7) provides a link for its involvement in cell migration, metastasis, and cell signaling. ECM, extracellular matrix; E-FABP, epidermal fatty acid-binding protein.
